Heme O biosynthesis in Listeria monocytogenes serotype 4a (strain HCC23)

Class: Porphyrin-containing compound metabolism

Sub-pathway: heme O from protoheme
Step 1 of 1: Protoheme IX farnesyltransferase, gene ctaB (LMHCC_0503), UniProt B8DH72, EC 2.5.1.141
  heme b + (2E,6E)-farnesyl diphosphate + H2O = Fe(II)-heme o + diphosphate [RHEA:28070]
  Location: Cell membrane; Multi-pass membrane protein
  Function: Converts heme B (protoheme IX) to heme O by substitution of the vinyl group on carbon 2 of heme B porphyrin ring with a hydroxyethyl farnesyl side group.
  Evidence for the pathway: by sequence model
